Pathway figure: Ca2+signaling
Paper: Transient Receptor Potential Canonical (TRPC) Channels as Modulators of Migration and Invasion. Muhammad Yasir Asghar, et al. Int J Mol Sci. 2020 Mar;21(5):1739. PMC7084769, F1

Caption: Mechanisms of Ca2+signaling. Upon activation of a G-protein coupled receptor (GPCR) by an agonist, phospholipase C (PLC) is activated, which generates two second messengers; diacylglycerol (DAG) and inositol 1,4,5-triphosphate (IP3). DAG is capable of activating TRPC channels in the plasma membrane and Ca2+ influx is triggered. IP3 diffuses through the cytoplasm and binds to IP3 receptors on the endoplasmic reticulum (ER) membranes. This binding enables ER depletion, resulting in a rapid Ca2+ transient. The depletion of ER is sensed by stromal interaction protein 1 (STIM1) proteins which act as sensors. STIM1 makes a complex with Orai1 channels in the plasma membrane and induces store operated Ca2+ entry through Orai1. Voltage-operated calcium channels open in response to a depolarization of the plasma membrane in excitable neural and muscle cells. Ca2+ in the cytoplasm activates ryanodine receptors and Ca2+ is released from the endoplasmic reticulum (ER). To avoid a Ca2+ flood in the cytoplasm, the pumps sarcoplasmic-endoplasmic reticulum Ca2+ATPase (SERCA) and plasma membrane Ca2+ATPase (PMCA), and the sodium calcium exchangers (NCX), are activated which export Ca2+ out of the cell or into the ER. The secretory pathway Ca2+ ATPase (SPCA) transports Ca2+ ions into the Golgi apparatus.
